Pathway figure: Roles of RKIP in intracellular signaling
Paper: Phosphatidylenthanolamine Binding Protein aka Raf Kinase Inhibitor Protein: A Brief History of Its Discovery and the Remarkable Diversity of Biological Functions. John M. Sedivy. For Immunopathol Dis Therap. ;2(1):1-12. PMC3516847, F1

Caption: Roles of RKIP in intracellular signaling. (A) Downregulation of signaling mediated by inhibitory RKIP actions. (B) Activation of signaling elicited by removal of RKIP. Left: the ERK MAPK pathway. RKIP binds to activated RAF1 and inhibits its interaction with MEK, thus antagonizing MEK phosphorylation and activation. Phosphorylation of RKIP by protein kinase C (PKC) releases RKIP from RAF1. Center: the NF-κB pathway. RKIP interacts with the activating kinases of the NF-κB pathway: transforming growth factor β-activated kinase (TAK), IκB kinase-α (IKK-α), IκB kinase-β (IKK-β), and NF-κB-inducing kinase (NIK). Release of RKIP from TAK, IKKs, and NIK (by an unknown mechanism) results in the phosphorylation and degradation of IκB, which in turn releases NF-κB. Right: G protein–coupled receptor (GPCR) pathways. GPCR kinase-2 (GRK2) antagonizes the activity of GPCRs. Phosphorylation of RKIP by PKC activates it for binding to GRK2, resulting in the inhibition of GRK2 activity. This allows GPCRs to interact with their cognate G-proteins (G), thus promoting GPCR-mediated signaling.
